MNXR203386: reaction in the MetaNetX namespace

Reaction: an N-acyl-sphingoid base + ATP = H(+) + ADP + an N-acylsphingoid base 1-phosphate
Mass and charge balanced.
Compounds:
- an N-acyl-sphingoid base (MNXM1364139; chebi:83273), C4H7NO3*2, charge 0, SMILES [*]C(=O)N[C@@H](CO)[C@@H]([*])O
- ATP (MNXM3; chebi:30616), C10H12N5O13P3, charge -4, SMILES NC1=NC=NC2=C1N=CN2[C@@H]1O[C@H](COP(=O)([O-])OP(=O)([O-])OP(=O)([O-])[O-])[C@@H](O)[C@H]1O
- H(+) (MNXM1; mnx:PROTON), H, charge 1, SMILES [H+]
- ADP (MNXM40333; chebi:456216), C10H12N5O10P2, charge -3, SMILES NC1=NC=NC2=C1N=CN2[C@@H]1O[C@H](COP(=O)([O-])OP(=O)([O-])[O-])[C@@H](O)[C@H]1O
- an N-acylsphingoid base 1-phosphate (MNXM741443; chebi:84404), C4H6NO6P*2, charge -2, SMILES [*]C(=O)N[C@@H](COP(=O)([O-])[O-])[C@@H]([*])O

The same reaction in each source database:
- Rhea 81587: an N-acyl-sphingoid base + ATP = an N-acylsphingoid base 1-phosphate + ADP + H(+)
